Organism: Mus musculus
Source: CORUM
Purification: x-ray crystallography;  cross-linking studies
Reference: PMID 15126499

Subunits (1):
- Sgk3 (serum/glucocorticoid regulated kinase 3): Serine/threonine-protein kinase Sgk3

Complex: Sgk3 homodimer complex
Functions: cell morphogenesis; cell growth
